emrD
Escherichia coli K-12 MG1655, RegulonDB 14.5

Location: 3853922-3855106, forward strand
Promoter sequences: the transcription start is the capital letter

Genes in order:
1. emrD (b3673): multidrug efflux pump EmrD

Transcription units:
- emrD, from promoter emrDp (sigma54), start -77 from emrD, sequence catattctgccgctaaacaattccccattcctggcgtatatctggctaacattcatcaatGtgatagattcctctcccgca; activated by BasR-phosphorylated. Weak evidence, PMID 34475859, 17426813.
